A logical model


Species
- Complex_br_(VAT1/norepinephrine)_complex: symbol a53; levels 0-1
- Complex_br_(VAT1/epinephrine)_complex: symbol a55; levels 0-1
- Complex_br_(NET/norepinephrine)_complex: symbol a59; levels 0-1
- Complex_br_(amine translocator/epinephrine)_complex: symbol a62; levels 0-1
- Complex_br_(VAT2/DOPA)_complex: symbol a65; levels 0-1
- Complex_br_(DAT/dopamine)_complex: symbol a68; levels 0-1
- TH: symbol a1; levels 0-1; fixed
- DOPA decarb.: symbol a2; levels 0-1; fixed
- DBH: symbol a3; levels 0-1; fixed
- PNMT: symbol a4; levels 0-1; fixed
- tyrosine_simple_molecule: symbol a5; levels 0-1; fixed
- DOPA_simple_molecule_c7: symbol a6; levels 0-1
- dopamine_simple_molecule_Dense Core Vessicle: symbol a7; levels 0-1
- norepinephrine_simple_molecule_c7: symbol a8; levels 0-1
- epinephrine_simple_molecule_c7: symbol a9; levels 0-1
- NET: symbol a10; levels 0-1
- VAT1: symbol a11; levels 0-1
- SNARE: symbol a12; levels 0-1; fixed
- norepinephrine_simple_molecule_Dense Core Vessicle: symbol a14; levels 0-1
- amine_br_translocator: symbol a17; levels 0-1
- MAO: symbol a18; levels 0-1; fixed
- COMT: symbol a19; levels 0-1; fixed
- Mg^_2+_ion: symbol a22; levels 0-1
- DAT: symbol a26; levels 0-1
- Na^_+_ion: symbol a27; levels 0-1
- dopamine_simple_molecule_c7: symbol a30; levels 0-1
- DOPA_simple_molecule_Dense Core Vessicle: symbol a39; levels 0-1
- ?_phenotype: symbol a41; levels 0-1; fixed
- epinephrine_simple_molecule_Dense Core Vessicle: symbol a43; levels 0-1
- VAT2: symbol a63; levels 0-1

Logical rules
- Complex_br_(VAT1/norepinephrine)_complex: level 1 if a8 = 1 and a11 = 1; otherwise 0
   inputs: norepinephrine_simple_molecule_c7 (activates), VAT1 (activates)
- Complex_br_(VAT1/epinephrine)_complex: level 1 if a9 = 1 and a11 = 1; otherwise 0
   inputs: epinephrine_simple_molecule_c7 (activates), VAT1 (activates)
- Complex_br_(NET/norepinephrine)_complex: level 1 if a10 = 1 and a8 = 1 and a27 = 1; otherwise 0
   inputs: NET (activates), norepinephrine_simple_molecule_c7 (activates), Na^_+_ion (activates)
- Complex_br_(amine translocator/epinephrine)_complex: level 1 if a17 = 1 and a9 = 1; otherwise 0
   inputs: amine_br_translocator (activates), epinephrine_simple_molecule_c7 (activates)
- Complex_br_(VAT2/DOPA)_complex: level 1 if a6 = 1 and a63 = 1; otherwise 0
   inputs: DOPA_simple_molecule_c7 (activates), VAT2 (activates)
- Complex_br_(DAT/dopamine)_complex: level 1 if a30 = 1 and a26 = 1 and a27 = 1; otherwise 0
   inputs: dopamine_simple_molecule_c7 (activates), DAT (activates), Na^_+_ion (activates)
- DOPA_simple_molecule_c7: level 1 if a5 = 1 and a1 = 1 or a39 = 1 and a12 = 1; otherwise 0
   inputs: tyrosine_simple_molecule (activates), TH (activates), DOPA_simple_molecule_Dense Core Vessicle (activates), SNARE (activates)
- dopamine_simple_molecule_Dense Core Vessicle: level 1 if a39 = 1 and a2 = 1; otherwise 0
   inputs: DOPA_simple_molecule_Dense Core Vessicle (activates), DOPA decarb. (activates)
- norepinephrine_simple_molecule_c7: level 1 if a7 = 1 and a3 = 1 or a59 = 1 or a14 = 1 and a12 = 1; otherwise 0
   inputs: dopamine_simple_molecule_Dense Core Vessicle (activates), DBH (activates), Complex_br_(NET/norepinephrine)_complex (activates), norepinephrine_simple_molecule_Dense Core Vessicle (activates), SNARE (activates)
- epinephrine_simple_molecule_c7: level 1 if a8 = 1 and a4 = 1 or a62 = 1 or a9 = 1 or a43 = 1 and a12 = 1; otherwise 0
   inputs: norepinephrine_simple_molecule_c7 (activates), PNMT (activates), Complex_br_(amine translocator/epinephrine)_complex (activates), epinephrine_simple_molecule_c7 (activates), epinephrine_simple_molecule_Dense Core Vessicle (activates), SNARE (activates)
- NET: level 1 if a59 = 1; otherwise 0
   inputs: Complex_br_(NET/norepinephrine)_complex (activates)
- VAT1: level 1 if a55 = 1 or a53 = 1; otherwise 0
   inputs: Complex_br_(VAT1/epinephrine)_complex (activates), Complex_br_(VAT1/norepinephrine)_complex (activates)
- norepinephrine_simple_molecule_Dense Core Vessicle: level 1 if a53 = 1; otherwise 0
   inputs: Complex_br_(VAT1/norepinephrine)_complex (activates)
- amine_br_translocator: level 1 if a62 = 1; otherwise 0
   inputs: Complex_br_(amine translocator/epinephrine)_complex (activates)
- Mg^_2+_ion: level 1 if (a19 = 1 or a18 = 1) and a22 = 1 and a9 = 1 or a30 = 1 and a22 = 1 and a19 = 1 or (a19 = 1 or a18 = 1) and a8 = 1 and a22 = 1; otherwise 0
   inputs: Mg^_2+_ion (activates), epinephrine_simple_molecule_c7 (activates), COMT (activates), MAO (activates), dopamine_simple_molecule_c7 (activates), norepinephrine_simple_molecule_c7 (activates)
- DAT: level 1 if a68 = 1; otherwise 0
   inputs: Complex_br_(DAT/dopamine)_complex (activates)
- Na^_+_ion: level 1 if a68 = 1 or a59 = 1; otherwise 0
   inputs: Complex_br_(DAT/dopamine)_complex (activates), Complex_br_(NET/norepinephrine)_complex (activates)
- dopamine_simple_molecule_c7: level 1 if a7 = 1 and a12 = 1 or a68 = 1; otherwise 0
   inputs: dopamine_simple_molecule_Dense Core Vessicle (activates), SNARE (activates), Complex_br_(DAT/dopamine)_complex (activates)
- DOPA_simple_molecule_Dense Core Vessicle: level 1 if a65 = 1; otherwise 0
   inputs: Complex_br_(VAT2/DOPA)_complex (activates)
- epinephrine_simple_molecule_Dense Core Vessicle: level 1 if a55 = 1; otherwise 0
   inputs: Complex_br_(VAT1/epinephrine)_complex (activates)
- VAT2: level 1 if a65 = 1; otherwise 0
   inputs: Complex_br_(VAT2/DOPA)_complex (activates)

This is Adrenaline_revised (SBML model, repository WCSCourses/CompSysBio24).